OapR regulon
Ralstonia eutropha JMP134, RegPrecise 3

Biological process: Gamma-aminobutyrate utilization
Regulator family: GntR/MocR
Regulator locus tag: Reut_A0247
Regulog: OapR - Ralstonia
Regulator type: Transcription factor
Size: 2 genes in 1 operons
Method: comparative genomics reconstruction; positions are relative to the first gene's start codon

Regulated operons:
Operon oapT-oapD
  Site: TCCTGTACGGTT-(11)-AACTGTACGGTA-(15)-GACTGTATATTT at -171 (score 14.6)
  oapT (Reut_A0248): Omega-amino acid--pyruvate aminotransferase (EC 2.6.1.18), PLP dependent
  oapD (Reut_A0249): Predicted NAD-dependent succinate-semialdehyde dehydrogenase (EC 1.2.1.16)
